# TRAF6
Type: protein
Organism: Homo sapiens
Identifier: Q9Y4K3
Protein name: TNF receptor-associated factor 6

Targets:
- TRAF6 up-regulates the activity of MAP3K8 (indirect). PMID 16371247
- TRAF6 up-regulates Osteoclast_differentiation (phenotype) (indirect). PMID 17572386
- TRAF6 up-regulates the activity of CSNK2A1 by binding. PMID 29733298
- TRAF6 up-regulates the activity of MAP3K14 by binding. PMID 10075662
- TRAF6 up-regulates the activity of TAB1 by binding. PMID 25290089
- TRAF6 up-regulates the activity of TAB2 by binding. PMID 25290089
- TRAF6 up-regulates the activity of TAB3 by binding. PMID 25290089
- TRAF6 up-regulates the activity of TNFRSF11A by binding. PMID 10075662
- TRAF6 stabilizes LGMN by polyubiquitination. PMID 24610907
- TRAF6 up-regulates TICAM1 by polyubiquitination. PMID 20047764
- TRAF6 destabilizes MAP1LC3B by polyubiquitination. PMID 30806153
- TRAF6 destabilizes RUSC1 by polyubiquitination. PMID 19365808
- TRAF6 up-regulates the activity of IRAK1 by ubiquitination at Lys134, Lys180. PMID 18347055
- TRAF6 up-regulates the activity of IRF7 by ubiquitination. PMID 29202128
- TRAF6 stabilizes KLF4 by ubiquitination at Lys32. PMID 31281496
- TRAF6 up-regulates the activity of LAT by ubiquitination. PMID 23514740
- TRAF6 up-regulates MALT1 by ubiquitination. PMID 17948050
- TRAF6 up-regulates the activity of MAP3K7 by ubiquitination at Lys34. PMID 18758450
- TRAF6 up-regulates the activity of MCL1 by ubiquitination. PMID 25340740
- TRAF6 up-regulates the activity of MTOR by ubiquitination. PMID 23911927
- TRAF6 up-regulates the activity of PIK3CA by ubiquitination. PMID 29729098
- TRAF6 stabilizes PSEN1 by ubiquitination. PMID 23707529
- TRAF6 up-regulates the activity of TDP2 by ubiquitination. PMID 21980489
- TRAF6 up-regulates the activity of TP53 by ubiquitination at Lys24. PMID 27818144
- TRAF6 up-regulates the activity of TRAF6 by ubiquitination. PMID 18758450, PMID 17135271
- TRAF6 stabilizes ULK1 by ubiquitination. PMID 23524951
- TRAF6 down-regulates the quantity of CRTC2 by ubiquitination. PMID 27990298
- TRAF6 down-regulates the activity of ECSIT by ubiquitination. PMID 21525932
- TRAF6 down-regulates the quantity of HK2 by ubiquitination. PMID 28980855
- TRAF6 down-regulates the quantity of Hexokinase (protein family) by ubiquitination. PMID 28980855
- TRAF6 destabilizes IL1R1 by ubiquitination. PMID 19232518
- TRAF6 down-regulates the activity of MYC by ubiquitination at Lys148. PMID 35045331
- TRAF6 down-regulates the activity of STAT3 by ubiquitination. PMID 23185365